# NEM1

Organism: Saccharomyces cerevisiae S288C
Source: Gene Ontology annotations (SGD)

Targets (1):
- PAH1 (S000004775), phosphatidate phosphatase PAH1: target of phosphoprotein phosphatase activity, direct assay, PMID 15889145; target of phosphoprotein phosphatase activity, direct assay, PMID 25359770

Regulator gene: S000001046, Nem1-Spo7 phosphatase catalytic subunit NEM1
